Reaction: Acetyl-CoA + D-Galactosamine 1-phosphate <-> Coenzyme A + N-Acetyl-D-galactosamine 1-phosphate (SABIO-RK)

Escherichia coli: glucosamine-1-phosphate N-acetyltransferase (EC 2.3.1.157), glmU (P0ACC7). Source: Acetyltransfer precedes uridylyltransfer in the formation of UDP-N-acetylglucosamine in separable active sites of the bifunctional GlmU protein of Escherichia coli (PMID 8555230).
  - D-Galactosamine 1-phosphate + Acetyl-CoA => N-Acetyl-D-galactosamine 1-phosphate + Coenzyme A; recombinant; pH 7.6; kcat 11 s^-1, concentration(Acetyl-CoA) 0.002 M, kcat/Km(D-Galactosamine 1-phosphate) 700 M^-1 s^-1, Km(D-Galactosamine 1-phosphate) 0.015 M